Organism: Homo sapiens

Regulation collected from pathway and interaction resources:
- Signalling regulators without a cited paper, each activates [this gene product]: FGFR1 [Wang]
- AR (Androgen receptor) regulates transcription of [this gene product] [HTRIdb; PMID 20610535]
- FOXP3 (Forkhead box protein P3) regulates transcription of [this gene product] [HTRIdb; PMID 20554955]

Intercellular roles and location: intracellular, peripheral, plasma membrane, receptor, transmembrane

Target: XPR1
Identifier: Q9UBH6
Protein name: Solute carrier family 53 member 1